EC 2.1.1.364: [histone H3]-lysine4 N-methyltransferase (BRENDA)
Reaction: S-adenosyl-L-methionine + a [histone H3]-L-lysine4 = S-adenosyl-L-homocysteine + a [histone H3]-N6-methyl-L-lysine4
Class: Transferases > Transferring one-carbon groups > Methyltransferases
Synonyms: chromatin histone H3-lysine 4 methyltransferase, H3-K4 HMT, histone lysine methyltransferase, histone lysine methyltransferase SET7/9, HKMT, KIAA1717, KMT7, PKMT, protein lysine methyltransferase, SET-domain protein lysine methyltransferase, SET7, SET7/9, SET9, SetD7
BRENDA pathways: carnitine metabolism
KEGG pathways: Lysine degradation

Hu, P.; Zhang, Y. Catalytic mechanism and product specificity of the histone lysine methyltransferase SET7/9: an ab initio QM/MM-FE study with multiple initial structures (2006), J. Am. Chem. Soc., 128, 1272-1278.
Organisms: Homo sapiens
Substrates and products: methyl-transfer reaction catalyzed by SET7/9 is a typical in-line SN2 nucleophilic substitution reaction with a transition state of 70% dissociative character, transfers only one methyl group to the unmodified histone-lysine residue H3-K4
Application: analysis (multiple ab initio quantum mechanical/molecular mechanical free energy calculations and molecular dynamics simulations for the investigation of the methyl-transfer reaction catalyzed by SET7/9)
Names used: histone lysine methyltransferase SET7/9

Hu, P.; Zhang, Y. Ab initio quantum mechanical/molecular mechanical molecular dynamics simulation of enzyme catalysis: the case of histone lysine methyltransferase SET7/9 (2007), J. Phys. Chem. B, 111, 3758-3764.
Organisms: Homo sapiens
Substrates and products: SET7/9 plays an essential catalytic role in significantly lowering the barrier for the methyl-transfer reaction step
Application: analysis (ab initio quantum mechanical/molecular mechanical molecular dynamics simulations with the umbrella sampling method to determine free energy profiles for histone lysine methylation catalyzed by SET7/9 and its corresponding uncatalyzed reaction in aqueous solution, activation free energy barrier for the methyl transfer reaction catalyzed by SET7/9 is 22.5 kcal/mol, which agrees with the experimental value of 20.9 kcal/mol very well, SET7/9 lowers the barrier for the methyl-transfer reaction step by 8.4 kcal/mol compared with the uncatalyzed reaction)
Names used: histone lysine methyltransferase; HKMT; SET7/9

Mai, A.; Cheng, D.; Bedford, M.T.; Valente, S.; Nebbioso, A.; Perrone, A.; Brosch, G.; Sbardella, G.; De Bellis, F.; Miceli, M.; Altucci, L. Epigenetic multiple ligands: mixed histone/protein methyltransferase, acetyltransferase, and class III deacetylase (sirtuin) inhibitors (2008), J. Med. Chem., 51, 2279-2290.
Organisms: Homo sapiens
Natural substrates and products: modification of histone tails
Substrates and products: S-adenosyl-L-methionine + histone H3 -> ?
Inhibitors (-): eosin (AMI-5, numerous different substitutes of eosin synthesized and tested for inhibition)
Names used: histone lysine methyltransferase; HKMT; SET7

Li, Y.; Reddy, M.A.; Miao, F.; Shanmugam, N.; Yee, J.K.; Hawkins, D.; Ren, B.; Natarajan, R. Role of the histone H3 lysine 4 methyltransferase, SET7/9, in the regulation of NF-kappaB-dependent inflammatory genes. Relevance to diabetes and inflammation (2008), J. Biol. Chem., 283, 26771-26781.
Organisms: Homo sapiens
Substrates and products: S-adenosyl-L-methionine + histone H3(K4) -> ?
Function: malfunction (SET7/9 deficiency does not affect p65 DNA binding as assessed by electrophoretic mobility shift assays, S100b-induced gene expression is decreased by SET7/9 knockdown); physiological function (SET7/9 may act as a transcriptional cofactor of NF-kappaB p65, SET7/9 may regulate NF-kappaB-dependent genes through modifications of chromatin histone lysine at these specific gene promoters, SET7/9 is recruited to the promoters of inflammatory genes and enhances p65 recruitment to these gene promoters, SET7/9 is not involved in monocyte differentiation but affects monocyte adhesion)
Expression: the expression of SET7/9 is not altered by tissue necrosis factor-alpha treatment
Source tissue: macrophage; monocyte; THP-1 cell
Cloning: expressed in HEK-293 cells
Names used: chromatin histone H3-lysine 4 methyltransferase; H3-K4 HMT; SET7/9

Zhang, X.; Bruice, T.C. Enzymatic mechanism and product specificity of SET-domain protein lysine methyltransferases (2008), Proc. Natl. Acad. Sci. USA, 105, 5728-5732.
Organisms: Homo sapiens
Substrates and products: S-adenosyl-L-methionine + histone H3(K4) -> ? (SET7/9 only catalyzes the transfer of one methyl group to the target lysine)
Variants: Y245F (the mutation converts the enzyme from a mono- to a dimethyltransferase)
Names used: histone lysine methyltransferase; SET-domain protein lysine methyltransferase; SET7/9

Yao, J.; Chu, Y.; An, R.; Guo, H. Understanding product specificity of protein lysine methyltransferases from QM/MM molecular dynamics and free energy simulations: the effects of mutation on SET7/9 beyond the Tyr/Phe switch (2012), J. Chem. Inf. Model., 52, 449-456.
Organisms: Homo sapiens
Protein: SETD7 (Q8WTS6) (SET7)
Substrates and products: S-adenosyl-L-methionine + histone L-lysine -> S-adenosyl-L-homocysteine + histone N6-methyl-L-lysine (the wild-type SET7/9 is a monomethylase); S-adenosyl-L-methionine + TAF10-K189 peptide -> ?
Variants: Y245A (the mutant acts as a trimethylase)
Names used: PKMT; protein lysine methyltransferase; SET7/9

Georgieva, P.; Himo, F. Quantum chemical modeling of enzymatic reactions: the case of histone lysine methyltransferase (2010), J. Comput. Chem., 31, 1707-1714.
Organisms: Homo sapiens
Protein: SETD7 (Q8WTS6) (SET7)
Substrates and products: S-adenosyl-L-methionine + histone (K4) -> S-adenosyl-L-homocysteine + methylated histone (K4)
Cofactors: S-adenosyl-L-methionine
Names used: histone lysine methyltransferase; HKMT; SET7/9

BRENDA reference 733080
Organisms: Homo sapiens
Protein: SETD7 (Q8WTS6)
Substrates and products: ARTKQTARKSTGGKAPRK(biot)G + S-adenosyl-L-methionine -> ART-methyl-KQTARKSTGGKAPRK(biot)G + S-adenosyl-L-homocysteine
Inhibitors (-): sinefungin
IC50: 0.02 mM for sinefungin (pH 9.8, 37°C)
Application: analysis (development of a simple reliable label-free MALDI-TOF MS-based assay for the detection and quantification of peptide methylation, using SET7/9 as a model enzyme. The use of expensive internal standard often required in mass spectrometry quantitative analysis is not necessary in this assay)
Names used: SET7/9; SetD7

Mahesh, A.; Khan, M.; Govindaraju, G.; Verma, M.; Awasthi, S.; Chavali, P.; Chavali, S.; Rajavelu, A.; Dhayalan, A. SET7/9 interacts and methylates the ribosomal protein, eL42 and regulates protein synthesis (2020), Biochim. Biophys. Acta, 1867, 118611 .
Organisms: Homo sapiens
Protein: SETD7 (Q8WTS6)
Substrates and products: S-adenosyl-L-methionine + [ribosomal protein eL42]-L-lysine100 -> S-adenosyl-L-homocysteine + [ribosomal protein eL42]-N6-methyl-L-lysine100; S-adenosyl-L-methionine + [ribosomal protein eL42]-L-lysine53 -> S-adenosyl-L-homocysteine + [ribosomal protein eL42]-N6-methyl-L-lysine53; S-adenosyl-L-methionine + [ribosomal protein eL42]-L-lysine80 -> S-adenosyl-L-homocysteine + [ribosomal protein eL42]-N6-methyl-L-lysine80
Function: physiological function (SET9 interacts with the large subunit ribosomal protein, eL42. The N-terminal MORN domain of SET9 is essential for its interaction with eL42. SET9 methylates eL42 at Lys53, Lys80 and Lys100. SET9-mediated methylation of eL42 enhances global translation)
Source tissue: HEK-293 cell

Elkouris, M.; Kontaki, H.; Stavropoulos, A.; Antonoglou, A.; Nikolaou, K.; Samiotaki, M.; Szantai, E.; Saviolaki, D.; Brown, P.; Sideras, P.; Panayotou, G.; Talianidis, I. SET9-mediated regulation of TGF-beta signaling links protein methylation to pulmonary fibrosis (2016), Cell Rep., 15, 2733-2744 .
Organisms: Mus musculus
Protein: Setd7 (Q8VHL1)
Substrates and products: S-adenosyl-L-methionine + [Smad7]-L-lysine70 -> S-adenosyl-L-homocysteine + [Smad7]-N6-methyl-L-lysine70
Function: physiological function (methyltransferase Set9 potentiates TGF-beta signaling by targeting Smad7, an inhibitory downstream effector. Smad7 methylation promotes interaction with the E3 ligase Arkadia and, thus, ubiquitination-dependent degradation. Depletion or pharmacological inhibition of Set9 results in elevated Smad7 protein levels and inhibits TGF-beta-dependent expression of genes encoding extracellular matrix components. Lung fibrosis induced by bleomycin or Ad-TGF-beta treatment is highly compromised in Set9-deficient mice)

Ko, S.; Ahn, J.; Song, C.; Kim, S.; Knapczyk-Stwora, K.; Chatterjee, B. Lysine methylation and functional modulation of androgen receptor by set9 methyltransferase (2011), Mol. Endocrinol., 25, 433-444 .
Organisms: Homo sapiens
Protein: SETD7 (Q8WTS6)
Substrates and products: S-adenosyl-L-methionine + [androgen receptor]-L-lysine630 -> S-adenosyl-L-homocysteine + [androgen receptor]-N6-methyl-L-lysine630
Function: physiological function (Set9 methylates the nuclear and cytoplasmic androgen receptor. Set9 overexpression potentiates androgen receptor-mediated transactivation of the probasin promoter, whereas Set9 depletion inhibits androgen receptor activity and target gene expression. Chromatin occupancy of Set9 at androgen response elements is androgen dependent, and associated with methylated histone H3K4 chromatin activation marks and p300/CBP associated factor acetyltransferase recruitment. Set9 depletion increases the histone H3K9-dimethyl repressive mark at androgen response elements and reduces histone activation marks and occupancy of p300/CBP associated factor. K630A mutation of the androgen receptor reduces amino- and carboxy-terminal interaction in Set9-intact cells, whereas amino- and carboxy-terminal interaction for wild-type androgen receptor is reduced upon Set9 depletion)
Source tissue: C4-2 cell; LNCaP cell
Names used: SET9; SetD7